Organism: Listeria welshimeri serovar 6b (strain ATCC 35897 / DSM 20650 / CCUG 15529 / CIP 8149 / NCTC 11857 / SLCC 5334 / V8)

Member: S-adenosylmethionine:tRNA ribosyltransferase-isomerase, gene queA (lwe1544), UniProt A0AIY0, EC 2.4.99.17
  7-aminomethyl-7-carbaguanosine(34) in tRNA + S-adenosyl-L-methionine = epoxyqueuosine(34) in tRNA + adenine + L-methionine + 2 H(+) [RHEA:32155]
  Location: Cytoplasm
  Function: Transfers and isomerizes the ribose moiety from AdoMet to the 7-aminomethyl group of 7-deazaguanine (preQ1-tRNA) to give epoxyqueuosine (oQ-tRNA).
  Evidence for the pathway: by sequence model
Member: Queuine tRNA-ribosyltransferase, gene tgt (lwe1543), UniProt A0AIX9, EC 2.4.2.29
  7-aminomethyl-7-carbaguanine + guanosine(34) in tRNA = 7-aminomethyl-7-carbaguanosine(34) in tRNA + guanine [RHEA:24104]
  Cofactors: Zn(2+)
  Function: Catalyzes the base-exchange of a guanine (G) residue with the queuine precursor 7-aminomethyl-7-deazaguanine (PreQ1) at position 34 (anticodon wobble position) in tRNAs with GU(N) anticodons (tRNA-Asp, -Asn, -His and -Tyr). Catalysis occurs through a double-displacement mechanism. The nucleophile active site attacks the C1' of nucleotide 34 to detach the guanine base from the RNA, forming a covalent enzyme-RNA intermediate. The proton acceptor active site deprotonates the incoming PreQ1, allowing a nucleophilic attack on the C1' of the ribose to form the product. After dissociation, two additional enzymatic reactions on the tRNA convert PreQ1 to queuine (Q), resulting in the hypermodified nucleoside queuosine (7-(((4,5-cis-dihydroxy-2-cyclopenten-1-yl)amino)methyl)-7-deazaguanosine).
  Evidence for the pathway: by sequence model

Pathway: tRNA-queuosine biosynthesis (trna modification) in Listeria welshimeri serovar 6b (strain ATCC 35897 / DSM 20650 / CCUG 15529 / CIP 8149 / NCTC 11857 / SLCC 5334 / V8).
